# Immunoglobulin lambda locus at 22q11.2
Organism: Homo sapiens
Source: HGNC, mainclass

Members (44):
1. IGLC1, IGLC2, IGLC3, IGLC6, IGLC7, IGLJ1, IGLV1-36, IGLV1-40, IGLV1-44, IGLV1-47, IGLV1-50, IGLV1-51, IGLV10-54, IGLV11-55, IGLV2-11, IGLV2-14, IGLV2-18, IGLV2-23, IGLV2-33, IGLV2-8, IGLV3-1, IGLV3-10, IGLV3-12, IGLV3-16, IGLV3-19, IGLV3-21, IGLV3-22, IGLV3-25, IGLV3-27, IGLV3-32, IGLV3-9, IGLV4-3, IGLV4-60, IGLV4-69, IGLV5-37, IGLV5-39, IGLV5-45, IGLV5-48, IGLV5-52, IGLV6-57, IGLV7-43, IGLV7-46, IGLV8-61, IGLV9-49